Enzyme: DPH5
Organism: Homo sapiens
Modification: methylation
Protein name: Diphthine methyl ester synthase

Substrates and sites (the sources may list a subunit or partner of the modifying enzyme):
1. EEF2: His715 [SIGNOR; PMID 23486472]